Automatic matches of the figure's words to Homo sapiens gene names (unchecked): PRKD3, PRKCB, PRKCD, PRKCQ, AGER, NFKB1, PRKCG, PRKCA, PRKCZ, PRKCE, GSTM1, PRKCH, SLC2A1, PRKCI

Caption: Nonoxidative pathways in diabetic cardiomyopathy and proposed effects of exercise training. Hyperglycemia and reduced shunting of carbons from glycolysis into glucose oxidation may lead to the induction of nonoxidative glucose pathways, including the polyol, hexosamine biosynthetic (HBP), protein kinase C (PKC), and advanced glycation end-products (AGE) pathway in the diabetic heart. Increased plasma levels of AGEs can also bind to AGE receptors (RAGEs), which together with PKC and oxidative stress are known activators of nuclear factor-κB (NF-κB). Increased NF-κB activity together with these pathways may mediate adverse effects in the diabetic heart due to impaired myocardial reductive capacity, formation of AGEs, and sustained O-GlcNAcylation of proteins. Exercise training may, through improved glucose homeostasis and increased myocardial glucose oxidation, reverse the induction of several nonoxidative glucose pathways in the diabetic heart. In addition, exercise can increase plasma levels of the soluble form of RAGE (sRAGE), which may work as a scavenger for AGEs and therefore reduce the intracellular effects of AGE/RAGE signaling. See “” section for references.
Paper: How Exercise May Amend Metabolic Disturbances in Diabetic Cardiomyopathy. Anne D. Hafstad, et al. Antioxid Redox Signal. 2015 Jun 10;22(17):1587-1605. PMC4449627, F3
Pathway figure: How Exercise May Amend Metabolic Disturbances in Diabetic Cardiomyopathy
